Reaction: 3 AH2 (MNXM1105763) + all-trans-neurosporene (MNXM1370532) = 15-cis-phytoene (MNXM1370262) + 3 A (MNXM35)
Not balanced or not checked.

The same reaction in each source database:
- Rhea: 15-cis-phytoene + 3 A = all-trans-neurosporene + 3 AH2

Names: phytoene desaturase (neurosporene-forming)
EC numbers: 1.3.99.28 (phytoene desaturase (neurosporene-forming))
Source identifiers: Rhea 30599
MetaNetX MNXR190309
